A human disease entry

Drugs:
* Medroxyprogesterone acetate
* Danazol
* Nafarelin acetate
* Elagolix sodium
* Leuprolide acetate
* Goserelin acetate

This disease is Endometriosis.
KEGG disease H01639
Category: Reproductive system disease

Endometriosis is defined as the growth of the endometrial glands and stroma at extra-uterine sites, which are most commonly implanted over and under visceral and peritoneal surfaces within the female pelvis but which can also be found in the connective tissue in the pelvis areas and, more rarely, in any anatomic district. It is a major cause of infertility, dysmenorrhea, dyspareunia, and chronic pelvic pain, mediated by marked pelvic inflammation. While retrograde menstruation is the most widely accepted cause, its pathogenesis and natural course are not fully understood. Endometriosis is known to be an estrogen-dependent disease, manifests during reproductive years.

Classification:
* Human diseases in ICD-11 classification > 16 Diseases of the genitourinary system > Diseases of the female genital system > GA10  Endometriosis

Cross-references:
* ICD-11: GA10
* MeSH: D004715

References:
* Aznaurova YB et al. Molecular aspects of development and regulation of endometriosis. Reprod Biol Endocrinol 12:50 (2014) PMID:24927773 [env_factor, marker]
* Vercellini P et al. Endometriosis: pathogenesis and treatment. Nat Rev Endocrinol 10:261-75 (2014) doi:10.1038/nrendo.2013.255
* Soave I et al. Environment and Endometriosis: a toxic relationship. Eur Rev Med Pharmacol Sci 19:1964-72 (2015) PMID:26125255 [env_factor]
